Reactions and enzymes of one metabolic pathway
- formamidase (EC 3.5.1.49); N,N-dimethylformamidase (EC 3.5.1.56): formamide + H2O = formate + NH3
   note: natural substrates
   ids: KEGG R00524; MetaCyc FORMAMIDASE-RXN; BRENDA BR22693
- cyanide hydratase (EC 4.2.1.66); nitrile hydratase (EC 4.2.1.84): formamide = cyanide + H2O
   note: natural substrates
   ids: KEGG R01408; MetaCyc CYANIDE-HYDRATASE-RXN; BRENDA BR3402
- cysteine synthase (EC 2.5.1.47) [Saccharomyces cerevisiae S288C MET17, MCY1, HSU1; Escherichia coli K-12 cysK, cysM; Arabidopsis thaliana DES1, CYSC1, CYSD1, CYSD2, OASA1, OASC, OASB; Bacillus subtilis subsp. subtilis str. 168 cysK, ytkP]; L-3-cyanoalanine synthase (EC 4.4.1.9) [Arabidopsis thaliana CYSC1, CYSD1, CYSD2]; thiosulfate sulfurtransferase (EC 2.8.1.1) [Homo sapiens TST; Mus musculus Tst; Saccharomyces cerevisiae S288C RDL2; Escherichia coli K-12 glpE, pspE, ygaP, ynjE; Arabidopsis thaliana STR16, STR18, STR1, STR2]: L-cysteine + hydrogen cyanide = L-3-cyanoalanine + hydrogen sulfide
   note: natural substrates
   ids: KEGG R02846,R03524; MetaCyc L-3-CYANOALANINE-SYNTHASE-RXN; SABIO-RK 3312,8566; BRENDA BR3447
- glycine dehydrogenase (cyanide-forming) (EC 1.4.99.5): glycine + 2 acceptor = hydrogen cyanide + CO2 + 2 reduced acceptor
   note: natural substrates, generic
   ids: KEGG R00374,R05704; MetaCyc 1.4.99.5-RXN; BRENDA BR36887
- glycine hydroxymethyltransferase (EC 2.1.2.1) [Homo sapiens SHMT1, SHMT2; Mus musculus Shmt1, Shmt2; Saccharomyces cerevisiae S288C SHM2, SHM1; Escherichia coli K-12 glyA; Arabidopsis thaliana SHM4, SHM5, SHM6, SHM7, SHM1, SHM2, SHM3; Bacillus subtilis subsp. subtilis str. 168 glyA]: 5,10-methylenetetrahydrofolate + glycine + H2O = tetrahydrofolate + L-serine
   note: natural substrates
   ids: KEGG R00945; MetaCyc GLYOHMETRANS-RXN; SABIO-RK 95; BRENDA BR40573
- linamarin synthase (EC 2.4.1.63): UDP-glucose + 2-hydroxy-2-methylpropanenitrile = UDP + linamarin
   note: UGT85K2/K3/K4/K5; natural substrates
   ids: KEGG R03625; MetaCyc LINAMARIN-SYNTHASE-RXN; BRENDA BR44240
- cyanohydrin beta-glucosyltransferase (EC 2.4.1.85): UDP-alpha-D-glucose + (S)-4-hydroxymandelonitrile = UDP + (S)-4-hydroxymandelonitrile beta-D-glucoside
   note: natural substrates
   ids: KEGG R04296; MetaCyc RXN-743; BRENDA BR44255
- amygdalin beta-glucosidase (EC 3.2.1.117); beta-glucosidase (EC 3.2.1.21) [Homo sapiens GBA3; Escherichia coli K-12 bglX; Arabidopsis thaliana BGLU1, BGLU2, BGLU3, BGLU4, BGLU5, BGLU6, BGLU7, BGLU8, BGLU9, BGLU10, BGLU11, BGLU12]: (R)-amygdalin + H2O = (R)-prunasin + D-glucose
   note: natural substrates
   ids: KEGG R02985; MetaCyc AMYGDALIN-BETA-GLUCOSIDASE-RXN; SABIO-RK 2837; BRENDA BR48182
- cyanoalanine nitrilase (EC 3.5.5.4) [Arabidopsis thaliana NIT4]: 3-cyano-L-alanine + 2 H2O = L-aspartate + NH3
   note: natural substrates
   ids: KEGG R00486; MetaCyc 3.5.5.4-RXN; SABIO-RK 918; BRENDA BR48303
- gamma-glutamyltransferase (EC 2.3.2.2) [Homo sapiens GGT1, GGT3P, GGT5, GGT6, GGT7; Mus musculus Ggt1, Ggt5, Ggt6, Ggt7; Saccharomyces cerevisiae S288C ECM38; Escherichia coli K-12 ggt; Arabidopsis thaliana GGT1, GGT2, GGT3; Bacillus subtilis subsp. subtilis str. 168 ggt, ywrD]: 3-Cyano-L-alanine + L-Glutamate <=> gamma-Glutamyl-beta-cyanoalanine + H2O
   note: natural substrates
   ids: KEGG R03970
-  (EC 4.1.1): 3-Cyano-L-alanine <=> 3-Aminopropiononitrile + CO2
   note: natural substrates
   ids: KEGG R06614
- aliphatic aldoxime dehydratase (EC 4.8.1.2); phenylacetaldoxime dehydratase (EC 4.8.1.4); no enzyme assigned; phenylacetaldehyde oxime monooxygenase (EC 1.14.14.44): (Z)-phenylacetaldehyde oxime = phenylacetonitrile + H2O
   note: the second step of three-step reaction (see R11732, R10041+R07638+R11733); natural substrates
   ids: KEGG R07638; MetaCyc 4.99.1.7-RXN; SABIO-RK 6866; BRENDA BR48646
- (R)-mandelonitrile lyase (EC 4.1.2.10) [Arabidopsis thaliana HNL, At1g73050]; aliphatic (R)-hydroxynitrile lyase (EC 4.1.2.46); (S)-hydroxynitrile lyase (EC 4.1.2.47): (2R)-2-hydroxy-2-methylbutanenitrile = cyanide + butan-2-one
   note: natural substrates
   ids: KEGG R09358; MetaCyc RXN-11733; BRENDA BR49335,BS1786,BS406962
- (R)-mandelonitrile lyase (EC 4.1.2.10) [Arabidopsis thaliana HNL, At1g73050]; hydroxymandelonitrile lyase (EC 4.1.2.11); aliphatic (R)-hydroxynitrile lyase (EC 4.1.2.46); (S)-hydroxynitrile lyase (EC 4.1.2.47); aromatic (R)-hydroxynitrile lyase (EC 4.1.2.B6): (R)-mandelonitrile = cyanide + benzaldehyde
   note: natural substrates
   ids: KEGG R01767; MetaCyc MANDELONITRILE-LYASE-RXN; SABIO-RK 15344,1865; BRENDA BR6436,BS368134
- aliphatic (R)-hydroxynitrile lyase (EC 4.1.2.46); (S)-hydroxynitrile lyase (EC 4.1.2.47): Acetone cyanhydrin = Cyanide + acetone
   note: natural substrates
   ids: KEGG R01553; MetaCyc ACETONE-CYANHYDRIN-LYASE-RXN; SABIO-RK 1710; BRENDA BS1762
- 4-hydroxyphenylacetaldehyde oxime monooxygenase (EC 1.14.14.37): (E)-4-hydroxyphenylacetaldehyde oxime + [reduced NADPH-hemoprotein reductase] + O2 = (S)-4-hydroxymandelonitrile + [oxidized NADPH-hemoprotein reductase] + 2 H2O
   note: three-step reaction (R11442+R04306+R02708); natural substrates, generic, protein
   ids: KEGG R05728; BRENDA BR29144
- tyrosine N-monooxygenase (EC 1.14.14.36): L-tyrosine + O2 + [reduced NADPH-hemoprotein reductase] = N-hydroxy-L-tyrosine + [oxidized NADPH-hemoprotein reductase] + H2O
   note: first step of three-step reaction (see R10671, R00730+R04460+R07190); natural substrates, generic, protein
   ids: KEGG R00730; BRENDA BR36762
- tyrosine N-monooxygenase (EC 1.14.14.36): N-hydroxy-L-tyrosine + O2 + [reduced NADPH-hemoprotein reductase] = N,N-dihydroxy-L-tyrosine + [oxidized NADPH-hemoprotein reductase] + H2O
   note: first step of two-step reaction (R04460+R07190 or R06585), subsequently R07190   and second step of three-step reaction (see R10671, R00730+R04460+R07190); natural substrates, generic, protein
   ids: KEGG R04460; BRENDA BR47356
- no enzyme assigned: Hydrogen cyanide + Acetaldehyde + Ammonia <=> alpha-Aminopropiononitrile + H2O
   note: multi-step reaction   possibly intermediate (Schiff base); natural substrates, multi-step reaction
   ids: KEGG R01410
- no enzyme assigned: Succinate semialdehyde + Hydrogen cyanide + Ammonia <=> gamma-Amino-gamma-cyanobutanoate + H2O
   note: multi-step reaction   possibly intermediate (Schiff base); natural substrates, multi-step reaction
   ids: KEGG R01650
- gamma-glutamyltransferase (EC 2.3.2.2) [Homo sapiens GGT1, GGT3P, GGT5, GGT6, GGT7; Mus musculus Ggt1, Ggt5, Ggt6, Ggt7; Saccharomyces cerevisiae S288C ECM38; Escherichia coli K-12 ggt; Arabidopsis thaliana GGT1, GGT2, GGT3; Bacillus subtilis subsp. subtilis str. 168 ggt, ywrD]: 3-Aminopropiononitrile + L-Glutamate <=> gamma-Glutamyl-beta-aminopropiononitrile + H2O
   note: natural substrates
   ids: KEGG R03971
-  (EC 3.5.5): Hydrogen cyanide + 2 H2O <=> Ammonia + Formate
   note: cyanide dihydratase, CynD; natural substrates
   ids: KEGG R00152
- glucan 1,4-beta-glucosidase (EC 3.2.1.74); prunasin beta-glucosidase (EC 3.2.1.118); vicianin beta-glucosidase (EC 3.2.1.119); beta-glucosidase (EC 3.2.1.21) [Homo sapiens GBA3; Escherichia coli K-12 bglX; Arabidopsis thaliana BGLU1, BGLU2, BGLU3, BGLU4, BGLU5, BGLU6, BGLU7, BGLU8, BGLU9, BGLU10, BGLU11, BGLU12]: (R)-prunasin + H2O = D-glucose + mandelonitrile
   note: natural substrates
   ids: KEGG R02558; MetaCyc PRUNASIN-BETA-GLUCOSIDASE-RXN; SABIO-RK 2471; BRENDA BR48183,BS94662
- no enzyme assigned; aspartate-ammonia ligase (EC 6.3.1.1) [Escherichia coli K-12 asnA]; asparagine synthase (glutamine-hydrolysing) (EC 6.3.5.4) [Homo sapiens ASNS; Mus musculus Asns; Saccharomyces cerevisiae S288C ASN1, ASN2; Escherichia coli K-12 asnB; Arabidopsis thaliana ASN1, ASN2, ASN3; Bacillus subtilis subsp. subtilis str. 168 asnB, asnH, asnO]: ATP + L-aspartate + NH3 = AMP + diphosphate + L-asparagine
   note: second step of multi-step reaction (ec 6.3.5.4, see R00578, R00256+R00483); natural substrates, multi-step reaction
   ids: KEGG R00483; MetaCyc ASNSYNA-RXN,RXN-22734; BRENDA BR93
- hydroxymandelonitrile lyase (EC 4.1.2.11); (S)-hydroxynitrile lyase (EC 4.1.2.47): (S)-4-Hydroxymandelonitrile = cyanide + 4-hydroxybenzaldehyde
   note: natural substrates
   ids: KEGG R02676; MetaCyc HYDROXYMANDELONITRILE-LYASE-RXN; BRENDA BR342
- tyrosine N-monooxygenase (EC 1.14.14.36); no enzyme assigned: N,N-dihydroxy-L-tyrosine = (E)-[4-hydroxyphenylacetaldehyde oxime] + CO2 + H2O
   note: second step of two-step reaction (R04460+R07190 or R06585), following after R04460   and last step of three-step reaction (see R10671, R00730+R04460+R07190); natural substrates
   ids: KEGG R07190; MetaCyc RXN-7749; BRENDA BR47357
- nitrilase (EC 3.5.5.1) [Arabidopsis thaliana NIT1, NIT2, NIT3, NIT4]: alpha-Aminopropiononitrile + 2 H2O <=> Alanine + Ammonia
   note: natural substrates
   ids: KEGG R03542; BRENDA BS141170
- nitrilase (EC 3.5.5.1) [Arabidopsis thaliana NIT1, NIT2, NIT3, NIT4]: gamma-Amino-gamma-cyanobutanoate + 2 H2O <=> Glutamate + Ammonia
   note: natural substrates
   ids: KEGG R01887
- tryptophanyl aminopeptidase (EC 3.4.11.17); beta-aspartyl-peptidase (EC 3.4.19.5) [Homo sapiens ASRGL1; Mus musculus Asrgl1; Escherichia coli K-12 iaaA; Arabidopsis thaliana At5g61540, At5g08100, At3g16150]; asparaginase (EC 3.5.1.1) [Homo sapiens ASRGL1, ASPG; Mus musculus Asrgl1, Aspg; Saccharomyces cerevisiae S288C ASP3-1, ASP3-2, ASP3-3, ASP3-4, ASP1; Escherichia coli K-12 ansA, ansB; Bacillus subtilis subsp. subtilis str. 168 ansA, ansZ]; aryl-acylamidase (EC 3.5.1.13); glutaminase (EC 3.5.1.2) [Homo sapiens ASNS, QRSL1, GLS, GLS2, CAD; Mus musculus Asns, Qrsl1, Gls, Gls2, Cad; Saccharomyces cerevisiae S288C HER2, HIS7, URA2, SNO1, SNO2, SNO3; Escherichia coli K-12 glsA1, glsA2, hisH; Arabidopsis thaliana GATA, HISN4, PDX2; Bacillus subtilis subsp. subtilis str. 168 gatA, glsA1, glsA2, hisH, pdxT, purQ]; N4-(beta-N-acetylglucosaminyl)-L-asparaginase (EC 3.5.1.26) [Homo sapiens AGA; Mus musculus Aga]; omega-amidase (EC 3.5.1.3) [Homo sapiens NIT2; Mus musculus Nit2; Saccharomyces cerevisiae S288C NIT3; Escherichia coli K-12 yafV; Arabidopsis thaliana NLP3]; glutamin-(asparagin-)ase (EC 3.5.1.38); cyanoalanine nitrilase (EC 3.5.5.4) [Arabidopsis thaliana NIT4]: L-asparagine + H2O = L-aspartate + NH3
   note: natural substrates
   ids: KEGG R00485; MetaCyc ASPARAGHYD-RXN; SABIO-RK 917; BRENDA BR22679
- cyanoalanine nitrilase (EC 3.5.5.4) [Arabidopsis thaliana NIT4]; 3-Cyanoalanine hydratase (EC 4.2.1.65) [Arabidopsis thaliana NIT4]: L-Asparagine = 3-cyanoalanine + H2O
   note: natural substrates
   ids: KEGG R01267; MetaCyc 3-CYANOALANINE-HYDRATASE-RXN; SABIO-RK 1484; BRENDA BR441
Gene names in square brackets are Swiss-Prot proteins with that EC number.

Pathway: Cyanoamino acid metabolism (KEGG pathway; reactions matched in BKMS-react)